Reaction: all-trans-beta-carotene + 2 H2O = Isozeaxanthin
Not balanced or not checked.
Compounds:
- all-trans-beta-carotene (MNXM1108250; chebi:17579), C40H56, charge 0, SMILES CC1=C(/C=C/C(C)=C/C=C/C(C)=C/C=C/C=C(C)/C=C/C=C(C)/C=C/C2=C(C)CCCC2(C)C)C(C)(C)CCC1
- H2O (WATER; mnx:WATER), H2O, charge 0, SMILES [H]O[H]
- Isozeaxanthin (MNXM11929; chebi:176095), C40H56O2, charge 0, SMILES CC1=C(/C=C/C(C)=C/C=C/C(C)=C/C=C/C=C(C)/C=C/C=C(C)/C=C/C2=C(C)C(O)CCC2(C)C)C(C)(C)CCC1O

The same reaction in each source database:
- ModelSEED: 2 H2O + beta-Carotene = 4 H+ + 4,4'-dihydro-beta,beta-carotene

Names: RXN-8192.c

Source identifiers: ModelSEED rxn24675
MetaNetX MNXR177109
